Automatic matches of the figure's words to Homo sapiens gene names (unchecked): NPS, F3, CGAS, DLAT, CD4

Caption: Schematic Representation of Implant Preparation and Deployment Leading to Intratumoral Release of CMO NPs and MMF, Which Promotes mtDNA Release and Alters the Tumor Microenvironment.The implant releases CMO NPs to induce cuproptosis, causing mitochondrial damage and mtDNA release into the cytosol. The liberated mtDNA synergizes with Mn²⁺ to activate the cGAS-STING pathway, triggering innate immunity and synergizing with immunogenic cell death to enhance antitumor T-cell responses
Paper: Nanomedicine leverages cuproptosis-mediated cGAS-STING activation to enhance antitumor immunity. Chunfei Li, et al. J Nanobiotechnology. 2026;24(NA). PMC13020109, F11
Pathway figure: Implant Preparation and Deployment Leading to Intratumoral Release of CMO NPs and MMF, Which Promotes mtDNA Release and Alters the Tumor Microenvironment
